Organism: Homo sapiens

Complexes listed under this subunit:
[this subunit] x2 [PDB; PDB:6a0i, PDB:6a0h, PDB:6a0f, PDB:6a0e]

Subunit: NTAN1